MNXR179983: 1-Phosphatidyl-D-myo-inositol inositolphosphohydrolase

Reaction: 1D-myo-inositol 1-phosphate (MNXM1364687) + ADP (MNXM40333) + 1,2-Diacyl-sn-glycerol (MNXM738572) = Phosphatidylinositol (MNXM730331) + H2O (WATER)
Not balanced or not checked.
Compounds:
- 1D-myo-inositol 1-phosphate (MNXM1364687; chebi:58433), C6H11O9P, charge -2, SMILES O=P([O-])([O-])O[C@@H]1[C@H](O)[C@H](O)[C@@H](O)[C@H](O)[C@H]1O
- ADP (MNXM40333; chebi:456216), C10H12N5O10P2, charge -3, SMILES NC1=NC=NC2=C1N=CN2[C@@H]1O[C@H](COP(=O)([O-])OP(=O)([O-])[O-])[C@@H](O)[C@H]1O
- 1,2-Diacyl-sn-glycerol (MNXM738572; seedM:cpd19004), C5H6O5*2, charge 0, SMILES [*]C(=O)OCC(CO)OC([*])=O
- Phosphatidylinositol (MNXM730331; seedM:cpd11715), C11H16O13P*2, charge -1, SMILES [*]C(=O)OC[C@@H](COP(=O)([O-])O[C@@H]1[C@H](O)[C@H](O)[C@@H](O)[C@H](O)[C@H]1O)OC([*])=O
- H2O (WATER; mnx:WATER), H2O, charge 0, SMILES [H]O[H]
EC numbers: 3.1.4.3 (phospholipase C)

The same reaction in each source database:
- ModelSEED rxn31671 (1-Phosphatidyl-D-myo-inositol inositolphosphohydrolase; R03332_c): H2O + Phosphatidylinositol = ADP + Inositol 1-phosphate + 1,2-Diacyl-sn-glycerol
